MNXR129518: aldehyde dehydrogenase [NAD(P)(+)]

Reaction: NADH + 3-[Amino-[bis(2-chloroethyl)amino]phosphoryl]oxypropanoate = Aldophosphamide + NAD(+) + H2O
Not balanced or not checked.
Compounds:
- NADH (MNXM10; chebi:57945), C21H27N7O14P2, charge -2, SMILES NC(=O)C1=CN([C@@H]2O[C@H](COP(=O)([O-])OP(=O)([O-])OC[C@H]3O[C@@H](N4C=NC5=C4N=CN=C5N)[C@H](O)[C@@H]3O)[C@@H](O)[C@H]2O)C=CC1
- 3-[Amino-[bis(2-chloroethyl)amino]phosphoryl]oxypropanoate (MNXM164208; sabiorkM:25059)
- Aldophosphamide (MNXM2968; chebi:2560), C7H15Cl2N2O3P, charge 0, SMILES NP(=O)(OCCC=O)N(CCCl)CCCl
- NAD(+) (MNXM8; chebi:57540), C21H26N7O14P2, charge -1, SMILES NC(=O)C1=CC=C[N+]([C@@H]2O[C@H](COP(=O)([O-])OP(=O)([O-])OC[C@H]3O[C@@H](N4C=NC5=C4N=CN=C5N)[C@H](O)[C@@H]3O)[C@@H](O)[C@H]2O)=C1
- H2O (WATER; mnx:WATER), H2O, charge 0, SMILES [H]O[H]
EC numbers: 1.2.1.5 (aldehyde dehydrogenase [NAD(P)(+)])

The same reaction in each source database:
- SABIO-RK 10209: NAD+ + H2O + Aldophosphamide = NADH + H+ + 3-[Amino-[bis(2-chloroethyl)amino]phosphoryl]oxypropanoate
